afimoxifene
Oryzias latipes, Comparative Toxicogenomics Database, MeSH C016601

Interactions in context:
- afimoxifene inhibits the reaction [Estradiol results in increased expression of ESR1 mRNA] (PMID 34725835)
